SynGO synapse annotation of Rps2
Organism: Mus musculus
Type: Gene Ontology causal activity model
Rationale: 14/5/2018 Pim rule: NAS_CPLX_1 rationale: Polyribosomes are present in dendritic spines (PMID:12165474, electron microscopy). RS2 is a generally accepted constituent of the ribosome. No functions of RS2 are known independent from the ribosomal complex. Inference to term 'ribosome (GO:0005840)' part_of 'postsynapse (GO:0098794)' is trivial. C_ref CC: PMID:12165474 (dendritic spine head) P_inf CC: SynGO ID #626 P_inf CC additional: - Bayes et al.(2012), PMID:23071613, TableS1, prep:psd - Collins et al.(2006), PMID:16635246, consensus, prep:psd - Distler et al.(2014), PMID:25211037, Table S1, prep:synapse Complex membership: RS2 protein is a fixed member of the 40S ribosomal subunit complex. - Shown in crystal structure (PMID:28138070, see Fig.1, name: us5) - GO annotations to 'structural constituent of ribosome' (ISO and IEA). Experimental description: Briefly adult mouse brains (2-16 months, 20 animals, 10 g wet weight) were homogenized ... p. 915
Gene products: Rps2

Annotated activities:
1. activity of Rps2 [PMID 16452087]
   occurs in: ribosome (part of postsynapse) [PMID 16452087]